MNXR171988: reaction in the MetaNetX namespace

Reaction: NADP(+) + (13S)-13-dihydrodaunorubicin = daunorubicin + NADPH
Mass and charge balanced.
Compounds:
- NADP(+) (MNXM5; chebi:58349), C21H25N7O17P3, charge -3, SMILES NC(=O)C1=CC=C[N+]([C@@H]2O[C@H](COP(=O)([O-])OP(=O)([O-])OC[C@H]3O[C@@H](N4C=NC5=C4N=CN=C5N)[C@H](OP(=O)([O-])[O-])[C@@H]3O)[C@@H](O)[C@H]2O)=C1
- (13S)-13-dihydrodaunorubicin (MNXM738764; chebi:31031), C27H31NO10, charge 0, SMILES COC1=C2C(=O)C3=C(O)C4=C(C[C@@](O)([C@H](C)O)C[C@@H]4O[C@H]4C[C@H](N)[C@H](O)[C@H](C)O4)C(O)=C3C(=O)C2=CC=C1
- daunorubicin (MNXM734767; chebi:64677), C27H30NO10, charge 1, SMILES COC1=C2C(=O)C3=C(O)C4=C(C[C@@](O)(C(C)=O)C[C@@H]4O[C@H]4C[C@H]([NH3+])[C@H](O)[C@H](C)O4)C(O)=C3C(=O)C2=CC=C1
- NADPH (MNXM738702; chebi:57783), C21H26N7O17P3, charge -4, SMILES NC(=O)C1=CN([C@@H]2O[C@H](COP(=O)([O-])OP(=O)([O-])OC[C@H]3O[C@@H](N4C=NC5=C4N=CN=C5N)[C@H](OP(=O)([O-])[O-])[C@@H]3O)[C@@H](O)[C@H]2O)C=CC1

The same reaction in each source database:
- Rhea 63504: daunorubicin + NADPH + H(+) = 13-dihydrodaunorubicin + NADP(+)
